Spire1 (MGI:MGI:1915416)
GO-CAM causal activity model. Organism: Mus musculus.

Annotated activities:
- Spire1 acts causally upstream of or within dendritic spine development (occurs in entorhinal cortex) [PMID 24345451]
- Spire1 has no recorded molecular function [GO_REF:0000015]
- Spire1 acts causally upstream of or within Golgi vesicle transport [PMID 11747823]
- Spire1 acts causally upstream of or within behavioral fear response [PMID 24345451]
Other statements:
- Spire1 (located in Golgi apparatus) [PMID 11747823]